# PhrR - Psychromonadaceae/Aeromonadales

Organism: Psychromonadaceae/Aeromonadales
Source: RegPrecise 3
Regulator type: Transcription factor
Regulation mode: repressor
Genomes: Aeromonas hydrophila subsp. hydrophila ATCC 7966 (8 genes); Aeromonas salmonicida subsp. salmonicida A449 (12 genes)
Most common sites: TATACAACTTACAATTTTTTGTATA, TATACAAGGAGTGATGATATGTACA, TATACAGCTTCCATTATTTTGTATA, TATACAAGGAGTGCCAACATGTACA

Regulated gene orthologs, most conserved first:
- COG3272 (COG1683: Uncharacterized conserved protein / COG3272: Hypothetical protein YbgA): 2 of 2 genomes (AHA_1099, ASA_3232)
- phrR (Transcriptional regulator, MerR family, associated with photolyase): 2 of 2 genomes (AHA_1100, ASA_3231)
- phr (Deoxyribodipyrimidine photolyase (EC 4.1.99.3)): 2 of 2 genomes (AHA_1101, ASA_3230)
- PF10184 (Protein of unknown function DUF2358): 2 of 2 genomes (AHA_1102, ASA_3229)
- PF00106 (Oxidoreductase, short-chain dehydrogenase/reductase family (EC 1.1.1.-)): 2 of 2 genomes (AHA_1103, ASA_3228)
- PF01593 (Flavin containing amine oxidoreductase): 2 of 2 genomes (AHA_1104, ASA_3227)
- PF07103 (Protein of unknown function DUF1365): 2 of 2 genomes (AHA_1105, ASA_3226)
- PF02353 (S-adenosyl-L-methionine dependent methyltransferase, similar to cyclopropane-fatty-acyl-phospholipid synthase): 2 of 2 genomes (AHA_1106, ASA_3225)
- PF11086 (Protein of unknown function DUF2878): 1 of 2 genomes (ASA_3224)
- PF09493 (Tryptophan-rich protein (DUF2389)): 1 of 2 genomes (ASA_3223)
- FIG026291 (FIG026291: Hypothetical periplasmic protein): 1 of 2 genomes (ASA_3222)
- FIG002577 (FIG002577: Putative lipoprotein precursor): 1 of 2 genomes (ASA_3221)

Biological process: Light-dependent DNA repair
Effector: Adenosylcobalamin; Blue light
Regulator family: MerR
